Organism: Methylomonas aminofaciens

Sub-pathway: D-fructose 6-phosphate from D-ribulose 5-phosphate and formaldehyde
Step 1 of 2: 3-hexulose-6-phosphate synthase, gene rmpA, UniProt Q48907, EC 4.1.2.43
  D-ribulose 5-phosphate + formaldehyde = D-arabino-hex-3-ulose 6-phosphate [RHEA:25201]
Step 2 of 2: 3-hexulose-6-phosphate isomerase, gene rmpB, UniProt Q9S0X3, EC 5.3.1.27
  D-arabino-hex-3-ulose 6-phosphate = beta-D-fructose 6-phosphate [RHEA:25900]

Pathway: formaldehyde assimilation via RuMP pathway (one-carbon metabolism) in Methylomonas aminofaciens.
